outer mitochondrial transmembrane helix translocase
KEGG ortholog K22530
Symbol: ATAD1, MSP1

## Diseases
* Hyperekplexia (H00769)

## Functional classification
* KEGG Orthology (KO) > Brite Hierarchies > Protein families: signaling and cellular processes > Transporters
* Transporters > Other transporters > Pores ion channels

## Genes in model organisms
* Homo sapiens (human): ATAD1
* Mus musculus (house mouse): Atad1
* Drosophila melanogaster (fruit fly): CG4701, nmd
* Caenorhabditis elegans (nematode): mspn-1
* Saccharomyces cerevisiae (budding yeast): MSP1
* Arabidopsis thaliana (thale cress): AT4G27680, AT5G53540
* Rattus norvegicus (rat): Atad1
* Danio rerio (zebrafish): atad1b, atad1a
* Oryza sativa japonica (Japanese rice): 4342062

## Cross-references
* COG: COG0464
* GO: 0140567
* TC: 1.R.1.1.2 1.R.1.1.3

## References
* Nakai M et al. Intramitochondrial protein sorting. Isolation and characterization of the yeast MSP1 gene which belongs to a novel family of putative ATPases. J Biol Chem 268:24262-9 (1993) PMID:8226973
* Castanzo DT et al. The AAA+ ATPase Msp1 is a processive protein translocase with robust unfoldase activity. Proc Natl Acad Sci U S A 117:14970-14977 (2020) doi:10.1073/pnas.1920109117
* Zhang J et al. The AAA+ ATPase Thorase regulates AMPA receptor-dependent synaptic plasticity and behavior. Cell 145:284-99 (2011) doi:10.1016/j.cell.2011.03.016
